One subsystem of OptFlux repository model iCY1106, a genome-scale metabolic model of an organism that the file does not name: 1 reaction and 1 gene.

1. Diacylglycerol - sterol O-acyltransferase, EC 2.3.1.73
   1,2-Diacyl-sn-glycerol + ergosterol → 1-monoglycerides + ergosterolester  (cytoplasm)
   Genes: MA-101-41

Subsystem: Lipid Metabolism:Steroid biosynthesis (Ergosterol esters metabolism)